Cytochrome P450 subfamily 2B (UniProt Q4JHN7, BMDBP01542)

Organism: Bos taurus
Type: enzyme
General function: Secondary metabolites biosynthesis, transport and catabolism

Associated metabolites
Heme